VWF: pathway-derived functional interactions
Reactome functional interaction network. Organism: Homo sapiens.

- VWF inhibits (-) [inhibition, same complex, shared input] GP1BA, GP1BB, GP5, GP9.
- VWF is acted on by [catalysis, same complex, shared input] SRC.
- VWF is acted on by [catalysis] ADAMTS13, PTPN1.
- VWF is acted on by [expression control] ETS1, ETS2, KCNH2, NFIC, NFKB1, POU2F1.
- VWF is functionally linked, without direction, to [catalysis, inhibition, same complex, shared input] F2.
- VWF is functionally linked, without direction, to [same complex, shared input] APBB1IP, BCAR1, CRK, CSK, F8, FLNA, GRB2, ITGA2B, ITGAL, ITGB1, ITGB3, ITGB7, PIK3R1, PTK2, RAP1A, RAP1B, SOS1, SYK, TLN1, YWHAZ.
- VWF is functionally linked, without direction, to [same complex] VCL.
- VWF is inhibited by (-) [inhibition] PROC, SERPINA5, SERPINC1, SERPIND1, SERPINE2.